SynGO synapse annotation of Srgap2
GO-CAM causal activity model. Organism: Mus musculus.
Rationale: Figure 4 c-e shows reduced head width and increased neck length of dendritic spines upon shRNA-mediated Srgap2 knock down. Figure 4 f-h shows increased head width and decreased neck length of dendritic spines upon overexpression of Srgap2 Figure 5 shows a dose dependent effect of Srgap2 depletion in heterozygous and knock out neurons: in juvenile mice (P18-21) dendritic spine head width is reduced, neck length is increased and spine density is increased (Fig.5 C,-F). In adult mice (P65-77) dendritic spine neck length is increased and spine density is increased.. Experimental description: The Srgap2 knock-out strain was a gene trapped (GT) allele of Srgap2 (B6;129P2-Srgap2Gt(XH102)Byg/Mmcd) obtained from Mutant Mouse Regional Resource Centers (MMRRC). Mice homozygous for this allele were referred to as Srgap2 KO (knock-out).
Gene products: Srgap2

Annotated activities:
1. activity of Srgap2 [cell-based assay, confocal microscopy, knockout: PMID 22559944]
   part of: regulation of synapse assembly (occurs in glutamatergic synapse (part of cerebral cortex)) [PMID 22559944]